N4-(2,2-dimethyl-3-oxo-4H-pyrid(1,4)oxazin-6-yl)-5-fluoro-N2-(3,4,5-trimethoxyphenyl)-2,4-pyrimidinediamine
organism not stated, Comparative Toxicogenomics Database, MeSH C510788

N4-(2,2-dimethyl-3-oxo-4H-pyrid(1,4)oxazin-6-yl)-5-fluoro-N2-(3,4,5-trimethoxyphenyl)-2,4-pyrimidinediamine results in decreased activity of protein:
- SYK (PMID 16339999)
